Regulon: VP2396 regulon
Species: Vibrio shilonii AK1
Database: RegPrecise 3
Biological process: Galactosides utilization
Regulator family: LacI
Regulator locus tag: VSAK1_10708
Regulog: VP2396 - Vibrionales
Regulator type: Transcription factor
Regulation mode: repressor
Size: 3 genes in 2 operons
Method: comparative genomics reconstruction; positions are relative to the first gene's start codon

Regulated operons:
Operon GH5-VP2394
  Sites: AAATTATTAGTAAATATATT at -71 (score 5.7); AATATATTAGCTAATATTAT at -59 (score 6.4); ATATTATTAGTTAAGTTATT at -46 (score 5.1)
  GH5 (VSAK1_10703): Glycoside hydrolase, family 5
  VP2394 (VSAK1_10698): Lactose and galactose permease, GPH translocator family
Operon VP2396
  Sites: AATAACTTAACTAATAATAT at -192 (score 5.1); ATAATATTAGCTAATATATT at -179 (score 6.4); AATATATTTACTAATAATTT at -167 (score 5.7)
  VP2396 (VSAK1_10708): Transcriptional regulator, LacI family
